The O-antigen Polymerase, WzyE (WzyE) Family (TC 9.B.128)

Transporter Classification Database family. Class 9: Incompletely Characterized Transport Systems; subclass 9.B: Putative transport proteins. Superfamily: O-Antigen Polymerase (OAPol) Superfamily.

The WzyX translocase (2.A.66.2.12) (an isoprenoid lipid sugar glucan flippase) forms a complex with Wzy (WzyE) and Wzz for assembly of periplasmic O-antigen in lipopolysaccharide (Marolda et al., 2006). WzyE (450aas; 11-13 TMSs) is referred to as the enterobacterial common antigen (ECA) polysaccharide chain elongation polymerase (Kajimura et al., 2005). However, it and its homologues 'look like' a permease and show appreciable sequence similarity with MFS and MATE carriers following TC BLAST searches. This family may be distantly related to 9.B.67, also designated as an O-antigen polymerase family.